chaA to yfkD operon
Bacillus subtilis 168, SubtiWiki

Genes in order:
1. chaA (BSU_07920): calcium export via proton antiporter
2. yfkD (BSU_07930): unknown

Sigma factor: sigB, sigG
